Pathway: CTP biosynthesis via de novo pathway
Organism: Thermotoga maritima (strain ATCC 43589 / DSM 3109 / JCM 10099 / NBRC 100826 / MSB8)

Class: Pyrimidine metabolism

Sub-pathway: UDP from UMP (UMPK route)
Step 1 of 1: Uridylate kinase, gene pyrH (TM_1604), UniProt Q9X1U0, EC 2.7.4.22
  UMP + ATP = UDP + ADP [RHEA:24400]
  Regulation: Allosterically activated by GTP. Inhibited by UTP.
  Location: Cytoplasm
  Function: Catalyzes the reversible phosphorylation of UMP to UDP.
  Evidence for the pathway: by sequence model

Sub-pathway: CTP from UDP
Step 2 of 2: CTP synthase, gene pyrG (TM_0803), UniProt Q9WZR0, EC 6.3.4.2
  UTP + L-glutamine + ATP + H2O = CTP + L-glutamate + ADP + phosphate + 2 H(+) [RHEA:26426]
  L-glutamine + H2O = L-glutamate + NH4(+) [RHEA:15889]
  UTP + NH4(+) + ATP = CTP + ADP + phosphate + 2 H(+) [RHEA:16597]
  Regulation: Allosterically activated by GTP, when glutamine is the substrate; GTP has no effect on the reaction when ammonia is the substrate. The allosteric effector GTP functions by stabilizing the protein conformation that binds the tetrahedral intermediate(s) formed during glutamine hydrolysis. Inhibited by the product CTP, via allosteric rather than competitive inhibition.
  Evidence for the pathway: by sequence model
